SGPL1: pathway-derived functional interactions
Reactome functional interaction network. Organism: Homo sapiens.

- SGPL1 is acted on by [expression control] RAD21.